gata1a (ZFIN:ZDB-GENE-980526-268)
GO-CAM causal activity model. Organism: Danio rerio.

Annotated activities:
- gata1a has DNA-binding transcription factor activity [PMID 19843882]
- gata1a has double-stranded DNA binding [PMID 11960002]
- gata1a acts causally upstream of or within embryonic hemopoiesis [PMID 11960002]
- gata1a acts causally upstream of or within neutrophil differentiation [PMID 24956419]
- gata1a acts causally upstream of or within positive regulation of transcription by RNA polymerase II [PMID 11493553]
- gata1a acts causally upstream of or within primitive hemopoiesis [PMID 19843882]
- gata1a acts causally upstream of or within negative regulation of gene expression [PMID 19275935]
- gata1a acts causally upstream of or within macrophage differentiation [PMID 19843882]
- gata1a acts causally upstream of or within regulation of myeloid cell differentiation [PMID 15621533]
- gata1a acts causally upstream of or within monocyte differentiation [PMID 19843882]
- gata1a acts causally upstream of or within chordate embryonic development [PMID 14608381]
- gata1a acts causally upstream of or within myeloid cell differentiation [PMID 19275935]
- gata1a acts causally upstream of or within erythrocyte differentiation [PMID 18250154]
- gata1a acts causally upstream of or within not definitive hemopoiesis [PMID 19843882]
- gata1a acts causally upstream of or within erythrocyte development [PMID 19924233]
- gata1a acts causally upstream of or within negative regulation of apoptotic process [PMID 15621534]
- gata1a has protein binding; input foxo3b [PMID 24445282]
- gata1a has sequence-specific DNA binding [PMID 19843882]
Other statements:
- gata1a (located in nucleus) [PMID 11960002]